Organism: Mus musculus
Source: CellChatDB v2

Ligand -> receptor pairs (+ joins subunits):
Cldn11 -> Cldn11 (cell-cell contact; KEGG: mmu04514)
Cldn1 -> Cldn1 (cell-cell contact; PMID 31942240)
Cldn2 -> Cldn2 (cell-cell contact; PMID 31942240)
Cldn3 -> Cldn3 (cell-cell contact; PMID 31942240)

Ligand-side genes: Cldn1 (Claudin-1); Cldn11 (Claudin-11); Cldn2 (Claudin-2); Cldn3 (Claudin-3)
Receptor genes: Cldn1 (Claudin-1); Cldn11 (Claudin-11); Cldn2 (Claudin-2); Cldn3 (Claudin-3)

Signalling family: CLDN signalling